Relations of Homo sapiens PTGIR in Comparative Toxicogenomics Database, through Pathway Commons
Pathway Commons computed the links between genes from records about chemicals. Many just mean that two genes share a chemical or a treatment in the cited papers.

PTGIR changes the state of ALG2 [PMID 18997320]; ALOX5 [PMID 7577949]; ALPP [PMID 16815919]; ANXA5 [PMID 11578147, 16076491]; AOC1 [PMID 12072962]; BID [PMID 19284563]; CALM1 [PMID 15381065, 15628869]; CAPN1 [PMID 31398423]; CASR; CDK5R1 [PMID 18242949]; CP [PMID 17242517]; F8 [PMID 11513607]; GABBR1 [PMID 15627515]; GABBR2 [PMID 15627515]; GAST [PMID 9277405]; IL1B [PMID 21320518]; IL2 [PMID 21320518]; ITGB1BP2 [PMID 23184943]; ITIH1 [PMID 16768462]; ITIH2 [PMID 16768462]; MARCO [PMID 18836211]; MGP [PMID 18369157]; MMP2 [PMID 22314268]; MMP9 [PMID 22314268]; OCLN [PMID 11054866].
PTGIR changes the state of PCDH19 [PMID 18469813]; PRL [PMID 6197504]; PRLR [PMID 6197504]; PTK2 [PMID 10640419, 11054866, 29803841]; RYR1 [PMID 15381065, 15628869]; S100A13 [PMID 16766622]; S100A2 [PMID 17239974]; S100A8 [PMID 17050004]; S100A9 [PMID 17050004]; SOD1; SUGT1 [PMID 23184943]; TJP1 [PMID 11054866]; TNFAIP6 [PMID 16768462]; TNNC1 [PMID 18212018]; UMOD [PMID 35263610]; WNT5A [PMID 24658506].
PTGIR controls production of Ca ++.
PTGIR has its expression controlled by INS [PMID 28628672].
PTGIR is affected by 3-isobutyl-1-methyl-7H-xanthine [PMID 28628672]; 4,4'-sulfonyldiphenol [PMID 28628672]; BKM120 [PMID 36139627]; N-methyl-4-phenylpyridinium [PMID 22776087, 24810058]; Nor-9-carboxy-delta9-THC [PMID 30521419]; S-(1,2-dichlorovinyl)-L-cysteine [PMID 35811015]; aldehyde [PMID 25014914]; asbestos [PMID 22398240]; beraprost; bisphenol F [PMID 28628672]; butanal [PMID 26079696]; cicaprost [PMID 11895442]; dexamethasone [PMID 28628672]; endocannabinoid [PMID 30102254]; iloprost; indometacin [PMID 28628672]; lipopolysaccharide [PMID 25613284, 35811015]; mevalonolactone; mifepristone [PMID 17584828]; nickel atom [PMID 24768652, 25583101]; pentanal [PMID 26079696]; propanal [PMID 26079696]; silicon dioxide [PMID 25895662]; sotorasib [PMID 36139627]; trametinib [PMID 36139627].
PTGIR is affected by valproic acid [PMID 29154799].
PTGIR is in a complex with GNAQ; GNAS.